MNXR198416: alcohol dehydrogenase [NAD(P)+]

Reaction: (R)-propane-1,2-diol + NADP(+) = H(+) + (S)-lactaldehyde + NADPH
Mass and charge balanced.
Compounds:
- (R)-propane-1,2-diol (MNXM1364596; chebi:28972), C3H8O2, charge 0, SMILES C[C@@H](O)CO
- NADP(+) (MNXM5; chebi:58349), C21H25N7O17P3, charge -3, SMILES NC(=O)C1=CC=C[N+]([C@@H]2O[C@H](COP(=O)([O-])OP(=O)([O-])OC[C@H]3O[C@@H](N4C=NC5=C4N=CN=C5N)[C@H](OP(=O)([O-])[O-])[C@@H]3O)[C@@H](O)[C@H]2O)=C1
- H(+) (MNXM1; mnx:PROTON), H, charge 1, SMILES [H+]
- (S)-lactaldehyde (MNXM732880; chebi:18041), C3H6O2, charge 0, SMILES C[C@H](O)C=O
- NADPH (MNXM738702; chebi:57783), C21H26N7O17P3, charge -4, SMILES NC(=O)C1=CN([C@@H]2O[C@H](COP(=O)([O-])OP(=O)([O-])OC[C@H]3O[C@@H](N4C=NC5=C4N=CN=C5N)[C@H](OP(=O)([O-])[O-])[C@@H]3O)[C@@H](O)[C@H]2O)C=CC1
EC numbers: 1.1.1.71 (alcohol dehydrogenase [NAD(P)(+)])

The same reaction in each source database:
- ModelSEED rxn36304 (alcohol dehydrogenase [NAD(P)+]; ALCOHOL-DEHYDROGENASE-NADP+-RXN.c.metaexp.CPD-8891_LACTALD_NADP_NADPH; alcohol dehydrogenase [NAD(P)]; alcohol:NAD(P)+ oxidoreductase; aldehyde reductase (NADPH/NADH); retinal reductase): NADP + (R)-1,2-Propanediol = NADPH + H+ + L-Lactaldehyde
- VMH HMR_3855: h + Nicotinamide adenine dinucleotide phosphate - reduced + (S)-lactaldehyde => Nicotinamide adenine dinucleotide phosphate + (R)-propane-1,2-diol
